hexim1 (ZFIN:ZDB-GENE-030131-4637)
GO-CAM causal activity model. Organism: Danio rerio.

Annotated activities:
- hexim1 acts causally upstream of or within protein-containing complex assembly [PMID 31183407]